Schematic displaying the unfolded protein response signalling pathway
Developments in the connection between epithelial-mesenchymal transition and endoplasmic reticulum stress (Review). Hongyu Chai, et al. Int J Mol Med. 2025 Jul;56(1). PMC12081031, F1

Schematic displaying the unfolded protein response signalling pathway. When ER stress occurs, GRP78/BiP dissociates from the transmembrane receptor, binds and processes unfolded proteins, and activates the cell's protective pathway, the UPR mediates three transmembrane protein pathways, namely IRE1α, PERK and ATF6, to maintain ER homeostasis and restore ER function. ER, endoplasmic reticulum; IRE1α, inositol requiring enzyme 1α; PERK, protein kinase RNA-like ER kinase; ATF6, activating transcription factor 6; UPR, unfolded protein response; BiP, binding immunoglobulin protein; XBP1, x-box binding protein 1; RIDD, regulated IRE1α-dependent decay; eIF2α, eukaryotic initiation factor 2α; ATF4, activating transcription factor 4; S1P, sphingosine 1-phosphate

Possible Homo sapiens genes, matched automatically to the figure's text: ATF6, XBP1, ATF4
